Pyridoxine 5'-phosphate biosynthesis in Trichormus variabilis (strain ATCC 29413 / PCC 7937) (Anabaena variabilis)

Class: Cofactor biosynthesis

Sub-pathway: pyridoxine 5'-phosphate from D-erythrose 4-phosphate
Step 5 of 5: Pyridoxine 5'-phosphate synthase, gene pdxJ (Ava_2709), UniProt Q3M9L4, EC 2.6.99.2
  3-amino-2-oxopropyl phosphate + 1-deoxy-D-xylulose 5-phosphate = pyridoxine 5'-phosphate + phosphate + 2 H2O + H(+) [RHEA:15265]
  Location: Cytoplasm
  Function: Catalyzes the complicated ring closure reaction between the two acyclic compounds 1-deoxy-D-xylulose-5-phosphate (DXP) and 3-amino-2-oxopropyl phosphate (1-amino-acetone-3-phosphate or AAP) to form pyridoxine 5'-phosphate (PNP) and inorganic phosphate.
  Evidence for the pathway: by sequence model
